Protein: P2rx2 (purinergic receptor P2X 2)
Species: Rattus norvegicus
Database: PhosphoSitePlus regulatory sites
Protein type: Channel, cation; Channel, ligand-gated; Membrane protein, integral; Membrane protein, multi-pass
UniProt: P49653

Modified sites with a known effect (3):
- T18 phosphorylation: SAFWDYEtPKVIVVR | domain P2X_receptor | function: receptor desensitization, altered | PMID 10744703
- S363 phosphorylation: MNKNKLYsHKKFDKV | domain P2X_receptor | function: receptor desensitization, inhibited | note: constitutive phosphorylation blocks intracellular calcium-dependent facilitation of receptor desensitization | PMID 29641486
- T372 phosphorylation: KKFDKVRtPKHPSSR | function: receptor desensitization, inhibited | PMID 28809765
